# nudG

Organism: Escherichia coli K-12 MG1655
Source: RegulonDB 14.5
Location: 1841490-1841897, forward strand
Promoter sequences: the transcription start is the capital letter

Genes in order:
1. nudG (b1759): 5-hydroxy-CTP diphosphatase

Transcription units:
- nudG; repressed by Nac. Weak evidence.
